EC 3.5.4.20: pyrithiamine deaminase (BRENDA)
Reaction: 1-(4-amino-2-methylpyrimid-5-ylmethyl)-3-(2-hydroxyethyl)-2-methylpyridinium + H2O = 1-(4-hydroxy-2-methylpyrimid-5-ylmethyl)-3-(2-hydroxyethyl)-2-methylpyridinium + NH3
Class: pyrithiamine deaminase

Sinha, A.K.; Chatterjee, G.C. Studies on the excretion of certain enzymes during the growth of a parent and a pyrithiamine requiring mutant of Staphylococcus aureus (1968), Enzymologia, 35, 298-302.
Organisms: Staphylococcus aureus
Natural substrates and products: 1-(4-amino-2-methylpyrimid-5-ylmethyl)-3-(beta-hydroxyethyl)-2-methylpyridinium bromide + H2O -> 1-(4-hydroxy-2-methylpyrimid-5-ylmethyl)-3-(beta-hydroxyethyl)-2-methylpyridinium bromide + NH3
Localisation: extracellular

Sinha, A.K.; Chatterjee, G.C. Metabolism of pyrithiamine by pyrithiamine-requiring mutant of Staphylococcus aureus (1968), Biochem. J., 107, 165-169.
Organisms: Staphylococcus aureus
Natural substrates and products: 1-(4-amino-2-methylpyrimid-5-ylmethyl)-3-(beta-hydroxyethyl)-2-methylpyridinium bromide + H2O -> 1-(4-hydroxy-2-methylpyrimid-5-ylmethyl)-3-(beta-hydroxyethyl)-2-methylpyridinium bromide + NH3
Localisation: extracellular
pH optimum: 7.5-7.8
pH range: 5-8.5
Temperature optimum: 37 °C (assay at 37°C)